# (+)-Thujopsene
KEGG compound C20724

[Properties]
Formula: C15H24
Exact mass: 204.1878
Mol weight: 204.35

[Reactions]
trans,trans-Farnesyl diphosphate <=> (+)-Thujopsene + Diphosphate (R10599, EC 4.2.3.79)

[Pathways]
Sesquiterpenoid and triterpenoid biosynthesis (map00909)

[Classification]
Lipids > PR  Prenol lipids > PR01 Isoprenoids > PR0103 C15 isoprenoids (sesquiterpenes) > PR010386 Thujopsane sesquiterpenoids

[Cross-references]
PubChem: 254741193
